# AGPAT4
Organism: Homo sapiens
Identifier: Q9NRZ5
Protein name: 1-acyl-sn-glycerol-3-phosphate acyltransferase delta

Regulation collected from pathway and interaction resources:
1. E2F4 (Transcription factor E2F4) regulates transcription of AGPAT4 [HTRIdb; PMID 17531812]
2. Binding partners, no direction known: CRK [DOMINO, SPIKE; PMID 17474147]

Intercellular roles and location: intracellular, transmembrane